pyocyanin biosynthesis (MetaCyc pathway; reactions matched in BKMS-react)

- phenazine-1-carboxylate N-methyltransferase (EC 2.1.1.327): S-adenosyl-L-methionine + phenazine-1-carboxylate = S-adenosyl-L-homocysteine + 5-methylphenazine-1-carboxylate
   note: natural substrates
   ids: MetaCyc RXN-11897; BRENDA BR51748
- 5-methylphenazine-1-carboxylate 1-monooxygenase (EC 1.14.13.218): 5-methylphenazine-1-carboxylate + NADH + O2 = pyocyanin + NAD+ + CO2 + H2O
   note: natural substrates
   ids: MetaCyc RXN-11898; BRENDA BR51667
Gene names in square brackets are Swiss-Prot proteins with that EC number.